Automatic matches of the figure's words to Homo sapiens gene names (unchecked): POLR3A, ABCC6, FOXC1, PAK3, GLA, NAT8, ARSD, TIMP1, EDNRA

Caption: Metabolic engineering in Yarrowia lipolytica for omega-3 EPA and DHA production. The native fatty acid pathway is indicated in gray and the engineered pathway for omega-3 EPA and DHA production is indicated in green (color figure online)
Paper: Sustainable source of omega-3 eicosapentaenoic acid from metabolically engineered Yarrowia lipolytica: from fundamental research to commercial production. Dongming Xie, et al. Appl Microbiol Biotechnol. 2015;99:1599-1610. PMC4322222, F2
Pathway figure: Metabolic engineering in Yarrowia lipolytica for omega-3 EPA and DHA production
